MNXR169171: 2-acetylphloroglucinol C-acetyltransferase

Reaction: 2,4-diacetylphloroglucinol + 1,3,5-trihydroxybenzene + H(+) = 2 2-acetylphloroglucinol
Mass and charge balanced.
EC numbers: 2.3.1.272 (2-acetylphloroglucinol acetyltransferase)

The same reaction in each source database:
- KEGG R12087 (2-acetylphloroglucinol C-acetyltransferase): 2 2-Acetylphloroglucinol <=> 2,4-Diacetylphloroglucinol + Phloroglucinol
- MetaCyc RXN-19597: 2 2-acetylphloroglucinol => 2,4-diacetylphloroglucinol + phloroglucinol
- Rhea 48236: 2 2-acetylphloroglucinol = 2,4-diacetylphloroglucinol + 1,3,5-trihydroxybenzene + H(+)
- ModelSEED rxn47989: 2 2',4',6'-trihydroxyacetophenone = Phloroglucinol + 2,4-diacetylphloroglucinol
